L-leucine biosynthesis in Salinispora arenicola (strain CNS-205)

Class: Amino-acid biosynthesis

Sub-pathway: L-leucine from 3-methyl-2-oxobutanoate
Step 2 of 4: 3-isopropylmalate dehydratase large subunit, gene leuC (Sare_1149), UniProt A8M5I3, EC 4.2.1.33
  (2R,3S)-3-isopropylmalate = (2S)-2-isopropylmalate [RHEA:32287]
  Cofactors: [4Fe-4S] cluster
  Evidence for the pathway: by sequence model
Step 2 of 4: 3-isopropylmalate dehydratase small subunit, gene leuD (Sare_1150), UniProt A8M5I4, EC 4.2.1.33
  (2R,3S)-3-isopropylmalate = (2S)-2-isopropylmalate [RHEA:32287]
  Function: Catalyzes the isomerization between 2-isopropylmalate and 3-isopropylmalate, via the formation of 2-isopropylmaleate.
  Evidence for the pathway: by sequence model
